Text mining of the figure suggests these Homo sapiens genes: TLR2, PLG, CFB

Caption: Schematic diagram of the pathogenic mechanism of virulence factors of bovine mastitis pathogens. S. aureus: FnBP promotes adhesion and invasion of mammary epithelial cells; Clf binds to the Annexin A2 receptor; PIA enhances adhesion; Bap binds to the Gp96 receptor; Hla induces tissue necrosis; Hlb hydrolyzes sphingomyelin to synergize with Hla; Hld disrupts membrane ion balance; α-hemolysin by downregulating SLC7A11, thereby inactivating the enzyme GPX4 and leading to ferroptosis; Enterotoxin M activates the NF-κB pathway, exacerbates oxidative stress, and causes epithelial cell dysfunction; LTA increase the levels of nuclear receptor subfamily 4 group A (NR4A), thereby influencing apoptosis and necrosis; PVL can induces G0/G1 phase arrest in cells, thereby inhibiting the proliferation of BMEC. Mycoplasma spp.: TrmFO binds to fibronectin to mediate adhesion; Vsp evades immune response through variation; MnuA degrades neutrophil extracellular traps. S. agalactiae: Fbs binds to fibrinogen to promote biofilm formation and assist Lmb in entering host cells; bca protein participates in adhesion; cfb-encoded CAMP factor forms cell pores; hylB hyaluronidase aids in invasion; PauA hydrolyzes casein; cspA protease cleaves chemokines. S. uberis: The protein synthesized by sua exerts adhesion by binding to lactoferrin; Opp protein also mediates adhesion; the CAMP factor encoded by the cfu gene forms pores in the host cell membrane, leading to cell damage. The PauA protein activates plasminogen to plasmin, causing degradation of the extracellular matrix, which in turn promotes the invasion of bovine mammary epithelial cells. The hyaluronic acid capsule encoded by the hasA, hasB, and hasC genes avoids phagocytosis by masking antigens. K. pneumoniae: Type I/III fimbriae are involved in biofilm formation; OMPs evade the immune response; kfu is involved in iron acquisition; wabG participates in the synthesis of lipopolysaccharides to resist phagocytosis; uge/ycfM enhances capsular resistance. E. coli: F17/Type I fimbriae (f17A/fimH) mediate adhesion; CNF induces cell necrosis and releases inflammatory factors; hemolysin forms membrane pores; iron transport system acquires iron; some strains produce Shiga toxin that binds to the Gb3 receptor to induce cell apoptosis; The effector protein Map induces apoptosis by triggering a decrease in mitochondrial membrane potential and DRP-1-dependent mitochondrial fission. S. dysgalactiae: α/β-C proteins mediate adhesion; brpA promotes biofilm formation; streptokinase activates plasmin to degrade tissue; hyaluronidase degrades hyaluronic acid to assist invasion. Created with BioGDP.com; reproduced with permission
Paper: Virulence factors of bovine mastitis pathogens: distribution, pathogenesis, and emerging vaccines targeting virulence factors: a literature review. Hao Li, et al. Front Vet Sci. 2026 Jan 28;12(NA). PMC12892978, F4
Pathway figure: Pathogenic mechanism of virulence factors of bovine mastitis pathogens
